Oxylipin biosynthesis in Vitis vinifera (Grape)

Class: Lipid metabolism

Member: Methyl jasmonate esterase 1, gene MJE1, UniProt D7SSD8, EC 3.1.1.-
  methyl (-)-jasmonate + H2O => jasmonate + methanol + H(+) [RHEA:55372] PMID:26934101
  methyl salicylate + H2O => salicylate + methanol + H(+) [RHEA:33611] PMID:26934101
  Function: Methylesterase that catalyzes the hydrolysis of methyl jasmonate (MeJA) into jasmonate (JA) (PubMed:26934101). Can also use methyl salicylate (MeSA) as substrate with a lower efficiency (PubMed:26934101).
  Evidence for the pathway: experimental (PMID:26934101)
